MNXR115578: reaction in the MetaNetX namespace

Reaction: H(+) (MNXM1) [side 1] + ADP (MNXM40333) [side 1] + a protein (MNXM733323) [side 2] + phosphate (MNXM9) [side 1] = ATP (MNXM3) [side 1] + a protein (MNXM733323) [side 1] + H2O (WATER) [side 1]
Mass and charge balanced. Transport between compartments.
Compounds:
- H(+) (MNXM1; mnx:PROTON), H, charge 1, SMILES [H+]
- ADP (MNXM40333; chebi:456216), C10H12N5O10P2, charge -3, SMILES NC1=NC=NC2=C1N=CN2[C@@H]1O[C@H](COP(=O)([O-])OP(=O)([O-])[O-])[C@@H](O)[C@H]1O
- a protein (MNXM733323; metacycM:General-Protein-Substrates), C4H4N2O3*4, charge 0, SMILES [*]N[C@@H]([*])C(=O)N[C@@H]([*])C(=O)O[*]
- phosphate (MNXM9; chebi:43474), HO4P, charge -2, SMILES [H]OP(=O)([O-])[O-]
- ATP (MNXM3; chebi:30616), C10H12N5O13P3, charge -4, SMILES NC1=NC=NC2=C1N=CN2[C@@H]1O[C@H](COP(=O)([O-])OP(=O)([O-])OP(=O)([O-])[O-])[C@@H](O)[C@H]1O
- H2O (WATER; mnx:WATER), H2O, charge 0, SMILES [H]O[H]
EC numbers: 3.6.4.7 (peroxisome-assembly ATPase); 7.4.2.3 (mitochondrial protein-transporting ATPase); 7.4.2.4 (chloroplast protein-transporting ATPase); 7.4.2.5 (bacterial ABC-type protein transporter); 7.4.2.8 (protein-secreting ATPase)

The same reaction in each source database:
- MetaCyc 3.6.3.50-RXN: a protein [inside] + ATP [inside] + H2O [inside] => a protein [outside] + ADP [inside] + phosphate [inside] + H+ [inside]
- MetaCyc 3.6.3.51-RXN: a protein [inside] + ATP [inside] + H2O [inside] => a protein [outside] + ADP [inside] + phosphate [inside] + H+ [inside]
- MetaCyc 3.6.3.52-RXN: a protein [inside] + ATP [inside] + H2O [inside] => a protein [outside] + ADP [inside] + phosphate [inside] + H+ [inside]
- MetaCyc 3.6.4.7-RXN: a protein [inside] + ATP [inside] + H2O [inside] => a protein [outside] + ADP [inside] + phosphate [inside] + H+ [inside]
- MetaCyc RXN-20761: a protein [inside] + H2O [inside] + ATP [inside] => a protein [outside] + phosphate [inside] + ADP [inside] + H+ [inside]
